BMP4: innate immunity interactions
Curated in InnateDB. Organism: Homo sapiens.

BMP4 interacts with EGR1 (physical association; BMP4 dna). chromatin immunoprecipitation assay, prostate cancer cell line, PMID 19032775